3-(4-hydroxyphenyl)-3-hydroxy-propanoyl-CoA (cpd23287) in ModelSEED biochemistry

formula C30H40N7O19P3S, charge -4, mass 931.0; SMILES CC(C)(COP(=O)([O-])OP(=O)([O-])OC[C@H]1O[C@@H](n2cnc3c(N)ncnc32)[C@H](O)[C@@H]1OP(=O)([O-])[O-])[C@@H](O)C(=O)NCCC(=O)NCCSC(=O)C[C@H](O)c1ccc(O)cc1; InChIKey VDDFXUMTXCQMFM-UGDQNKSBSA-J

Synonyms: 3-(4-hydroxyphenyl)-3-hydroxy-propionyl-CoA; 3S-(4-hydroxyphenyl)-3-hydroxy-propanoyl-CoA; 3S-(4-hydroxyphenyl)-3-hydroxy-propionyl-CoA

MetaCyc CPD-12199

Consumed in:
- 3-(4-hydroxyphenyl)-3-hydroxy-propanoyl-CoA <=> H2O + 4-Coumaroyl-CoA (rxn21571, EC 4.2.1.17)
- NAD + 3-(4-hydroxyphenyl)-3-hydroxy-propanoyl-CoA <=> NADH + H+ + 3-(4-hydroxyphenyl)-3-keto-propanoyl-CoA (rxn21572, EC 1.1.1.35)
- 3-(4-hydroxyphenyl)-3-hydroxy-propanoyl-CoA <=> Acetyl-CoA + p-Hydroxybenzaldehyde (rxn23641, EC 4.1.2.-)
- NAD + 3-(4-hydroxyphenyl)-3-hydroxy-propanoyl-CoA <=> NADH + H+ + 4-hydroxybenzoyl-acetyl-CoA (rxn46462)